Reaction: diphosphate (MNXM11) + C15813 (MNXM164617) = C15810 (MNXM167355) + ATP (MNXM3)
Not balanced or not checked.

The same reaction in each source database:
- ModelSEED: ATP + C15810 = PPi + C15813

Names: ATP:[ThiS] adenylyltransferase; R07459; sulfur carrier protein ThiS adenylyltransferase
EC numbers: 2.7.7.73 (sulfur carrier protein ThiS adenylyltransferase)
Source identifiers: ModelSEED rxn07291
MetaNetX MNXR135556
